CASQ1
Organism: Homo sapiens
Identifier: P31415
Protein name: Calsequestrin-1

Regulation collected from pathway and interaction resources:
- AR (Androgen receptor) regulates transcription of CASQ1 [HTRIdb; PMID 20610535]
- EGR1 (Early growth response protein 1) represses transcription of CASQ1 [ExTRI, NTNU.Curated; PMID 19103607]

Intercellular roles and location: intracellular